Organism: Homo sapiens

Regulation collected from pathway and interaction resources:
PRKACA (cAMP-dependent protein kinase catalytic subunit alpha) activates [this gene product] [HPRD, PhosphoPoint, PhosphoSite, SIGNOR, iPTMnet, phosphoELM; PMID 10898738, 12917106, 19917606, 21635549]
NAE1+UBA3 complex activates [this gene product] [SIGNOR; PMID 25504797]
SAG (S-arrestin) activates [this gene product] [SIGNOR; PMID 25216516]
SOCS4 (Suppressor of cytokine signaling 4) activates [this gene product] [SIGNOR; PMID 24210661]
TGFBR1 (TGF-beta receptor type-1) acts on [this gene product] [HPRD, PhosphoPoint; PMID 15761153]
Signalling regulators without a cited paper, each activates [this gene product]: ADRM1, HSPB1, IDE, PAAF1, POMP, PSMA1, PSMA2, PSMA3, PSMA4, PSMA5, PSMA6, PSMA7, PSMA8, PSMB1, PSMB10, PSMB11, PSMB2, PSMB3, PSMB4, PSMB5, PSMB6, PSMB7, PSMB8, PSMB9, PSMC1, PSMC2, PSMC3, PSMC4, PSMC5, PSMC6, PSMD1, PSMD10, PSMD11, PSMD12, PSMD13, PSMD14, PSMD2, PSMD3, PSMD4, PSMD5, PSMD6, PSMD7, PSMD8, PSMD9, PSME1, PSME2, PSME3, PSME4, PSMF1, RAD23B, SEM1, SLC10A2, TRIP12, UBE3A, UBE3C, UBQLN1, UBR1, UBXN1, UCHL5 [Wang]
Signalling regulators without a cited paper, each acts on [this gene product]: PRKX, PRKY [HPRD, PhosphoSite, phosphoELM]
STAT6 (Signal transducer and activator of transcription 6) regulates transcription of [this gene product] [PAZAR; PMID 21828071]
Transcription factors without a cited paper, each regulates transcription of [this gene product]: E2F1 [PAZAR, RegNetwork, TRED, DoRothEA confidence A]
hsa-miR-192-5p targets the mRNA of [this gene product] [miRTarBase; PMID 19074876]
hsa-miR-19a targets the mRNA of [this gene product] [miRTarBase; PMID 22561557]
hsa-miR-19b-3p targets the mRNA of [this gene product] [miRTarBase; PMID 22561557]
hsa-miR-7-5p targets the mRNA of [this gene product] [miRTarBase; PMID 24339204]
Phosphorylation at Ser730 by PRKACA [HPRD, KEA, PhosphoSite, SIGNOR, phosphoELM; PMID 10898738]; PRKX [HPRD, PhosphoSite, phosphoELM]; PRKY [HPRD, PhosphoSite, phosphoELM]
Binding partners, no direction known: ASB1 [HINT, IntAct, SPIKE; PMID 16325183, 33961781]; ASB2 [DOMINO, HINT, SPIKE; PMID 16325183, 33961781]; ASB3 [InnateDB, SPIKE; PMID 21145461, 17353931]; ASB6 [BioGRID, HINT, InnateDB, IntAct, SPIKE; PMID 37087475, 16325183, 21145461, 33961781]; ASB7 [HINT, IntAct, SPIKE; PMID 16325183, 33961781]; ASB9 [HINT, Lit-BM-17; PMID 23806657, 33961781, 17148442, 20302626, 23837592, 24337577, 26186194]; COPS6 [HINT, HPRD, InnateDB; PMID 11337588, 19615732, 33961781, 21145461]; COPS7A [HINT, HPRD; PMID 11337588, 33961781]; DCUN1D1 [HINT, InnateDB; PMID 18826954, 19617556, 23201271, 30587576, 21145461]; ELOA [BioGRID, HINT, Lit-BM-17; PMID 28292928, 30794906, 25878247]; ELOB [HINT, InnateDB, Lit-BM-17, Wang; PMID 11384984, 20463065, 23098073, 23806657, 24390320, 24390335, 24402281, 24438103, 21145461, 14564014, 15574593, 16530799, 17351129, 21119685, 22479405, 24076655, 25499913]; ELOC [HINT, InnateDB, Lit-BM-17, Wang; PMID 11384984, 20463065, 23098073, 23806657, 24390320, 24390335, 24402281, 24438103, 32513959, 33961781, 35551201, 37640699, 21145461, 14564014, 15574593, 16530799, 17351129, 21199876, 22479405, 24076655]; LRRC41 [HINT, InnateDB; PMID 15601820, 33961781]; NEDD8 [HINT, InnateDB, Lit-BM-17; PMID 10597293, 18805092, 33961781, 34518685, 21145461, 18274552]; RAB40C [HINT, InnateDB; PMID 15601820, 33961781]; RBX1 [HINT, HPRD, IntAct, Lit-BM-17, SPIKE, Wang; PMID 10230407, 14564014, 18805092, 19250909, 25912140, 35551201, 11861641, 15574593, 22405651]; RNF7 [HINT, HPRD, HuRI, IntAct; PMID 10230407, 19250909, 23333304, 24076655, 24438103, 25505247, 25912140, 27591266, 29958295, 32145688, 32513959, 33961781, 34518685, 35982156, 36253371, 21516116, 25416956, 32296183]; SMAD2 [HPRD, SPIKE; PMID 15231748]; SOCS2 [BioGRID, HINT, IntAct, Lit-BM-17; PMID 23897481, 23098073, 29997244, 30833792, 33961781, 28514442, 32814053, 21145461, 21980433]; SOCS3 [HINT, InnateDB; PMID 15601820, 24438103]; SPSB2 [HINT, InnateDB; PMID 15601820, 33961781]; UBE2F [BioGRID, HINT; PMID 22190037, 23300442]; WSB1 [HINT, InnateDB; PMID 15601820, 33961781]

Intercellular roles and location: intracellular, receptor
NetPath pathways: Notch

Target: CUL5
Identifier: Q93034
Protein name: Cullin-5